mangostin
Rodentia, Comparative Toxicogenomics Database, MeSH C021053

Mangostin results in increased expression of mRNA:
- BDKRB2, HTR2A, HTR2C (PMID 21440614)

Interactions in context:
- Serotonin inhibits the reaction [mangostin results in increased expression of HTR2A mRNA] (PMID 21440614)
- Serotonin inhibits the reaction [mangostin results in increased expression of HTR2C mRNA] (PMID 21440614)
